TRIM8 (tripartite motif containing 8)
Homo sapiens, UbiBrowser, known E3 ligase substrates

E3 family: RING

Substrates (4):
- ESR1 (estrogen receptor 1): Further mechanistic studies showed that TRIM8 interacts with AF1 domain of ERalpha via its RING domain in the cytoplasm and increases poly-ubiquitination of the ERalpha protein; PMID 33163282
- MAP3K7 (mitogen-activated protein kinase kinase kinase 7): PMID 22084099
- SOCS1 (suppressor of cytokine signaling 1): PMID 22199232
- TICAM1 (TIR domain containing adaptor molecule 1): TRIM8 interacted with Toll/IL-1 receptor domain-containing adapter-inducing IFN-β and mediated its K6- and K33-linked polyubiquitination, leading to disruption of the Toll/IL-1 receptor domain-containing adapter-inducing IFN-β-TANK-binding kinase-1 association.; PMID 28747347
